cast (ZFIN:ZDB-GENE-050810-2)
GO-CAM causal activity model. Organism: Danio rerio.

Annotated activities:
- cast has calcium-dependent cysteine-type endopeptidase inhibitor activity [PMID 15990347]